# FatR regulon

Organism: Bacillus cereus ATCC 14579
Source: RegPrecise 3
Regulator type: Transcription factor
Regulation mode: repressor
Size: 1 genes in 1 operons
Method: comparative genomics reconstruction; positions are relative to the first gene's start codon

Regulated operons:
- fatR. Site: GGAATGAATTTTCATTCC at -38 (score 6.6). Genes: fatR (BC2936): Transcriptional regulator for cytochrome P450 102A3, TetR family.

Biological process: Toxic fatty acid stress response
Effector: Oleate; Gamma-linolenic acid; Linoleate; Phytanate
Regulator family: TetR
Regulator locus tag: BC2936
Regulog: FatR - Bacillales
